Pathway figure: Review on Annona muricata and Its Anticancer Activity
Paper: A Review on Annona muricata and Its Anticancer Activity. Suganya Ilango, et al. Cancers (Basel). 2022 Sep;14(18):4539. PMC9497149, F8

Caption: Regulation of epithelial-mesenchymal transition (EMT) by signaling pathways. The EMT process is activated by many signaling pathways involving extracellular cytokines and receptor tyrosine kinases (RTKs). TGFβ is the master regulator, activating not just the canonical Smad signaling pathway but also numerous other signaling pathways. It has been shown that the Wnt/-catenin signaling pathway is also crucial to EMT. Upon activation of EMT, the transcription factors (TFs) of the snail family and mesenchymal genes are upregulated, while the epithelial genes are downregulated [,]. The figure was created with BioRender.com.
